Automatic matches of the figure's words to Homo sapiens gene names (unchecked): DBNL, RIC1, PIN1, SNAP25

Caption: A. Mutual inhibition between the ROP2-actin pathway and the ROP6-MT pathway to maintain the interdigitated PM domains for lobe and indentation formation in pavement cells (Fu, Gu et al., 2005; Fu, Xu et al., 2009; Xu, Wen et al. 2010) ROPs shown in the figure are in their active state and therefore GTP-bound. B. Secondary cell wall patterning in vessel cells is modulated by the mutual inhibition between the ROP11-MIDD1 pathway and cortical MTs (Oda, Iida et al., 2010; Oda, Fukuda. 2012).
Paper: Spatial control of plasma membrane domains: ROP GTPase-based symmetry breaking. Zhenbiao Yang, et al. Curr Opin Plant Biol. ;15(6):601-607. PMC3545472, F1
Pathway figure: Spatial control of plasma membrane domains: ROP GTPase-based symmetry breaking
